SCGB2A1 (Homo sapiens): relations recorded in Comparative Toxicogenomics Database
This database curates links between chemicals and genes. Its gene-to-gene pairs are inferred by rule, often only because both genes are linked to the same chemical, so the cited papers may not show a direct effect.

SCGB2A1 has its state changed by AKR1C3 [PMID 16020486, 19010312]; CGB3 [PMID 8263139, 16020486]; CGB5 [PMID 8263139, 16020486]; CGB8 [PMID 8263139, 16020486]; FSHB [PMID 8263139, 16020486]; LHB [PMID 8263139, 16020486]; PRL [PMID 2943108, 16020486].
SCGB2A1 is affected by 17beta-estradiol [PMID 17404688]; 17beta-hydroxy-5alpha-androstan-3-one [PMID 16020486]; aflatoxin B1 [PMID 20106945, 27153756]; benzo[a]pyrene [PMID 20106945, 27901495]; bicalutamide [PMID 16020486]; nickel atom [PMID 24768652, 25583101]; polychlorobiphenyl [PMID 21334430]; progesterone [PMID 17404688]; zoledronic acid [PMID 24714768].
SCGB2A1 is in a complex with AR.